Pathway figure: ABCB10 and heme synthesis pathway
Paper: ABCB10 Regulates Early Steps of Heme Synthesis. Marina Bayeva, et al. Circ Res. ;113(3):10.1161/CIRCRESAHA.113.301552. PMC3817742, F7
Automatic matches of the figure's words to Homo sapiens gene names (unchecked): ALAS1, ALAS2, ABCB10
